Curated chemical-gene interactions, Comparative Toxicogenomics Database
Organism: Rattus norvegicus

Interactions in context:
- the compound inhibits the reaction [Epinephrine results in increased activity of AOC1 protein] (PMID 2860926)
- 1,2-bis(2-aminophenoxy)ethane N,N,N',N'-tetraacetic acid acetoxymethyl ester inhibits the reaction [[Norepinephrine co-treated with the compound] results in increased activity of and results in increased phosphorylation of MAPK1 protein] (PMID 11914123)
- 4-amino-5-(4-methylphenyl)-7-(tert-butyl)pyrazolo(3,4-d)pyrimidine inhibits the reaction [[Norepinephrine co-treated with the compound] results in increased activity of and results in increased phosphorylation of MAPK1 protein] (PMID 11914123)
- AG 1879 inhibits the reaction [[Norepinephrine co-treated with the compound] results in increased phosphorylation of MAPK1 protein] (PMID 11914123)
- Egtazic Acid inhibits the reaction [[Norepinephrine co-treated with the compound] results in increased activity of and results in increased phosphorylation of MAPK1 protein] (PMID 11914123)
- Gadolinium inhibits the reaction [[Norepinephrine co-treated with the compound] results in increased activity of MAPK1 protein] (PMID 11914123)
- N-(8-aminooctyl)-5-iodonaphthalene-1-sulfonamide inhibits the reaction [[Norepinephrine co-treated with the compound] results in increased activity of and results in increased phosphorylation of MAPK1 protein] (PMID 11914123)
- [Norepinephrine co-treated with the compound] results in increased activity of and results in increased phosphorylation of MAPK1 protein (PMID 11914123)
- Trifluoperazine inhibits the reaction [[Norepinephrine co-treated with the compound] results in increased activity of MAPK1 protein] (PMID 11914123)
- W 7 inhibits the reaction [[Norepinephrine co-treated with the compound] results in increased activity of and results in increased phosphorylation of MAPK1 protein] (PMID 11914123)
- 1,2-bis(2-aminophenoxy)ethane N,N,N',N'-tetraacetic acid acetoxymethyl ester inhibits the reaction [[Norepinephrine co-treated with the compound] results in increased activity of and results in increased phosphorylation of MAPK3 protein] (PMID 11914123)
- 4-amino-5-(4-methylphenyl)-7-(tert-butyl)pyrazolo(3,4-d)pyrimidine inhibits the reaction [[Norepinephrine co-treated with the compound] results in increased activity of and results in increased phosphorylation of MAPK3 protein] (PMID 11914123)
- AG 1879 inhibits the reaction [[Norepinephrine co-treated with the compound] results in increased phosphorylation of MAPK3 protein] (PMID 11914123)
- Egtazic Acid inhibits the reaction [[Norepinephrine co-treated with the compound] results in increased activity of and results in increased phosphorylation of MAPK3 protein] (PMID 11914123)
- Gadolinium inhibits the reaction [[Norepinephrine co-treated with the compound] results in increased activity of MAPK3 protein] (PMID 11914123)
- N-(8-aminooctyl)-5-iodonaphthalene-1-sulfonamide inhibits the reaction [[Norepinephrine co-treated with the compound] results in increased activity of and results in increased phosphorylation of MAPK3 protein] (PMID 11914123)
- [Norepinephrine co-treated with the compound] results in increased activity of and results in increased phosphorylation of MAPK3 protein (PMID 11914123)
- Trifluoperazine inhibits the reaction [[Norepinephrine co-treated with the compound] results in increased activity of MAPK3 protein] (PMID 11914123)
- W 7 inhibits the reaction [[Norepinephrine co-treated with the compound] results in increased activity of and results in increased phosphorylation of MAPK3 protein] (PMID 11914123)

Effects on cell and tissue processes:
- the compound inhibits the reaction [Lipopolysaccharides results in increased cell death], in Retina, Cells, Cultured (PMID 12967722)
- 1,2-bis(2-aminophenoxy)ethane N,N,N',N'-tetraacetic acid acetoxymethyl ester inhibits the reaction [[Norepinephrine co-treated with the compound] affects cellular calcium ion homeostasis], in Hepatocytes, Cells, Cultured (PMID 11914123)
- Egtazic Acid affects the reaction [[Norepinephrine co-treated with the compound] affects cellular calcium ion homeostasis], in Hepatocytes, Cells, Cultured (PMID 11914123)
- [Norepinephrine co-treated with the compound] affects cellular calcium ion homeostasis, in Hepatocytes, Cells, Cultured (PMID 11914123)

Compound: Timolol (MeSH D013999)
